phosphatidyl-myo-inositol alpha-mannosyltransferase
KEGG ortholog K08256
Symbol: pimA
EC: 2.4.1.345

Reactions catalysed:
GDP-mannose + 1-Phosphatidyl-D-myo-inositol <=> GDP + 2-O-(alpha-D-Mannosyl)-1-phosphatidyl-1D-myo-inositol (R11702)
GDP-D-mannose + 1-Phosphatidyl-D-myo-inositol <=> GDP + Phosphatidyl-myo-inositol monomannoside (R12038)

Pathways:
Lipoarabinomannan (LAM) biosynthesis (map00571)
Metabolic pathways (map01100)

Functional classification:
KEGG Orthology (KO) > Brite Hierarchies > Protein families: metabolism > Glycosyltransferases
Enzymes > 2. Transferases > 2.4  Glycosyltransferases > 2.4.1  Hexosyltransferases > 2.4.1.345  phosphatidyl-myo-inositol alpha-mannosyltransferase
Glycosyltransferases > GPI-anchor biosynthesis > Phosphatidylinositol mannoside
Glycosyltransferase reactions [br08203.html] > Mannosyltransferase reactions

Genes in model organisms:
Mycobacterium tuberculosis H37Rv: pimA

Cross-references:
COG: COG0438
GO: 0043750
CAZy: GT4

References:
Kordulakova J et al. Definition of the first mannosylation step in phosphatidylinositol mannoside synthesis. PimA is essential for growth of mycobacteria. J Biol Chem 277:31335-44 (2002) doi:10.1074/jbc.M204060200
